# HSD17B10, hydroxysteroid (17-beta) dehydrogenase 10 (Macaca mulatta)

Lipid-related gene in the LIPID MAPS Proteome Database (LMP014232). Gene ID 700018. UniProt F7H1H7.

Synonyms: HADH2;
Alternate names: 3-hydroxyacyl-CoA dehydrogenase type-2;
Map Location: chromosome:X
Similarity: Belongs to the short-chain dehydrogenases/reductases (SDR) family.
KEGG pathways: Alzheimer's disease; Metabolic pathways; Valine, leucine and isoleucine degradation
GO function: 3-hydroxyacyl-CoA dehydrogenase activity (IEA); poly(A) RNA binding (IEA)
GO component: endoplasmic reticulum (IEA); mitochondrial inner membrane (IEA)
Domains: Glucose/ribitol dehydrogenase; NAD(P)-binding domain; Short-chain dehydrogenase/reductase SDR; Short-chain dehydrogenase/reductase, conserved site